Synaptotagmin-10 (gene SYT10, UniProt Q6XYQ8, HMDBP08025, locus 12p11.1); also called Synaptotagmin X, SytX

Organism: Homo sapiens
Location: Cytoplasmic vesicle; Single-pass membrane protein; secretory vesicle; synaptic vesicle membrane
General function: Involved in transporter activity
Specific function: May be involved in Ca(2+)-dependent exocytosis of secretory vesicles through Ca(2+) and phospholipid binding to the C2 domain or may serve as Ca(2+) sensors in the process of vesicular trafficking and exocytosis
Domains: C2 (PF00168)

Associated metabolites:
Calcium

Gene Ontology:
Component: membrane; cytoplasmic membrane-bounded vesicle; cytoplasmic vesicle; vesicle; coated vesicle; clathrin-coated vesicle; synaptic vesicle; organelle; cell part
Function: transporter activity
Process: transport; establishment of localization

References:
PMID 15489334, PMID 14756426